heme D1 biosynthetic gene cluster from Heliobacillus mobilis (MIBiG BGC0000905)

Organism: Heliobacillus mobilis (NCBI taxon 28064)
Biosynthetic class: other
Locus: EU052681.1
Annotation: completeness unknown, quality questionable.

Compounds
- heme D1: C34H30N4O10-2, 654.1973 Da; SMILES CC1=C(C2=CC3=C(C(=C([N-]3)C=C4[C@@](C(=O)C(=N4)C=C5[C@@](C(=O)C(=N5)C=C1[N-]2)(C)CC(=O)O)(C)CC(=O)O)C)/C=C/C(=O)O)CCC(=O)O; bioactivity: denitrificative; database ids pubchem:6438545, pubchem:53356663

Genes, in cluster order
- fdhE (ABT18035.1; 190 aa, + strand): formate dehydrogenase
- tatA (ABT18036.1; 77 aa, + strand): protein translocase
- hep2 (ABT18037.1; 320 aa, + strand): heptaprenyl diphosphate synthase. predicted role: biosynthetic, additional
- ccs1 (ABT18038.1; 463 aa, + strand): cytochrome c biogenesis protein
- ccsA (ABT18039.1; 282 aa, + strand): cytochrome c biogenesis protein
- cysGb (ABT18040.1; 208 aa, + strand): siroheme synthase
- hemA2 (ABT18041.1; 435 aa, + strand): glutamyl-tRNA reductase
- hemC (ABT18042.1; 314 aa, + strand): porphobilinogen deaminase
- cysG_A__hemD_fusion (ABT18043.1; 515 aa, + strand): CysG(A)/HemD fusion protein. predicted role: biosynthetic, additional; domains TP_methylase
- nirJ1 (ABT18044.1; 391 aa, + strand): heme d1 biosynthesis protein. predicted role: biosynthetic, additional; domains PF04055, Fer4_12, TIGR04085
- hemB (ABT18045.1; 329 aa, + strand): delta-aminolevulinic acid dehydrotase/porphobilinogen synthase
- nirJ2 (ABT18046.1; 331 aa, + strand): heme d1 biosynthesis protein. predicted role: biosynthetic, additional; domains PF04055, Fer4_12, TIGR04085, SPASM
- nirD (ABT18047.1; 161 aa, + strand): heme d1 biosynthesis protein
- nirL (ABT18048.1; 157 aa, + strand): heme d1 biosynthesis protein
- hemL (ABT18049.1; 435 aa, + strand): glutamate-1-semialdehyde 2,1-aminotransferase. predicted role: biosynthetic, additional; domain order Aminotran_3
- ABT18050.1 (282 aa, + strand): unknown
- dedA (ABT18051.1; 212 aa, - strand): unknown. predicted role: other

References: PMID 17906152